PNPLA2: pathway-derived functional interactions
Reactome functional interaction network. Organism: Homo sapiens.

PNPLA2 acts on and is acted on by [activation, catalysis, same complex, shared input] FAM20C.
PNPLA2 is acted on by [activation] FAM20A.